One subsystem of iECBD_1354, a genome-scale metabolic model of Escherichia coli 'BL21-Gold(DE3)pLysS AG': 19 reactions and 19 genes.

reaction | equation | compartment | EC | gene rule | PMID
Aspartate kinase | L-Aspartate + ATP <-> 4-Phospho-L-aspartate + ADP | cytosol | 2.7.2.4 | ECBD_3616 or ECBD_4083 or ECBD_4013 | -
Aspartate-semialdehyde dehydrogenase | L-Aspartate 4-semialdehyde + NADP+ + Phosphate <-> 4-Phospho-L-aspartate + H+ + NADPH | cytosol | 1.2.1.11 | ECBD_0309 | -
L-allo-threonine dehydrogenase | L-Allo-threonine + NADP+ <-> L-2-Amino-3-oxobutanoate + H+ + NADPH | cytosol | 1.1.1.381 | ECBD_2100 | -
L-2-amino-3-oxobutanoate decarboxylation (spontaneous) | L-2-Amino-3-oxobutanoate + H+ -> Aminoacetone + CO2 | cytosol | 1.1.1.381 | none (spontaneous) | -
Aminopropanol dehydrogenase reversible | Aminoacetone + H+ + NADH <-> 1-Aminopropan-2-ol + NAD+ | cytosol | 2.3.1.37, 1.1.1.75 | ECBD_4078 | -
Homoserine dehydrogenase (NADPH) | L-Homoserine + NADP+ <-> L-Aspartate 4-semialdehyde + H+ + NADPH | cytosol | 1.1.1.3 | ECBD_4083 or ECBD_3616 | -
Dihydrodipicolinate synthase | L-Aspartate 4-semialdehyde + Pyruvate -> 2,3-Dihydrodipicolinate + 2 H2O + H+ | cytosol | - | ECBD_1211 | -
Dihydrodipicolinate reductase (NADPH) | 2,3-Dihydrodipicolinate + H+ + NADPH -> NADP+ + 2,3,4,5-Tetrahydrodipicolinate | cytosol | 1.3.1.26 | ECBD_3585 | -
Tetrahydrodipicolinate succinylase | H2O + Succinyl-CoA + 2,3,4,5-Tetrahydrodipicolinate -> CoA + N-Succinyl-2-L-amino-6-oxoheptanedioate | cytosol | 2.3.1.117 | ECBD_3453 | -
Succinyldiaminopimelate transaminase | 2-Oxoglutarate + N-Succinyl-LL-2,6-diaminoheptanedioate <-> L-Glutamate + N-Succinyl-2-L-amino-6-oxoheptanedioate | cytosol | 2.6.1.17 | ECBD_0389 | -
Homoserine kinase | ATP + L-Homoserine -> ADP + H+ + O-Phospho-L-homoserine | cytosol | 2.7.1.39 | ECBD_3615 | -
Threonine synthase | H2O + O-Phospho-L-homoserine -> Phosphate + L-Threonine | cytosol | 4.2.3.1 | ECBD_3614 | -
Threonine aldolase | L-Threonine -> Acetaldehyde + Glycine | cytosol | 4.1.2.5, 4.1.2.48 | ECBD_1133 or ECBD_2724 | -
Phospho-L-threonine phosphatase (periplasmic) | H2O + L-Threonine O-3-phosphate -> Phosphate + L-Threonine | periplasm | 3.1.3 | ECBD_3977 | -
Succinyl-diaminopimelate desuccinylase | H2O + N-Succinyl-LL-2,6-diaminoheptanedioate -> LL-2,6-Diaminoheptanedioate + Succinate | cytosol | 3.5.1.18 | ECBD_1218 | -
Diaminopimelate epimerase | LL-2,6-Diaminoheptanedioate <-> Meso-2,6-Diaminoheptanedioate | cytosol | 5.1.1.7 | ECBD_4232 | -
Diaminopimelate decarboxylase | Meso-2,6-Diaminoheptanedioate + H+ -> CO2 + L-Lysine | cytosol | 4.1.1.20 | ECBD_0886 | -
Lysine decarboxylase | H+ + L-Lysine -> 1,5-Diaminopentane + CO2 | cytosol | 4.1.1.18 | ECBD_3433 | -
L-allo-Threonine Aldolase | L-Allo-threonine -> Acetaldehyde + Glycine | cytosol | - | ECBD_1133 or ECBD_2724 | -

Subsystem: Threonine and Lysine Metabolism